PPP4R3B (SMEK homolog 2, suppressor of mek1 (Dictyostelium))
Signalling relations curated in SPIKE. Organism: Homo sapiens.

Member of: PP4-(III) (complex)
Interacts with: FEZ1 (Y2H) [PMID 16169070]; PPP4C (IP) [PMID 17353931]